Pathway: cholesterol degradation
Organism: Mycolicibacterium smegmatis (strain ATCC 700084 / mc(2)155) (Mycobacterium smegmatis)

Class: Steroid metabolism

Member: Steroid C26-monooxygenase, gene cyp125 (MSMEG_5995), UniProt A0R4Y3, EC 1.14.15.29
  cholest-4-en-3-one + 6 reduced [2Fe-2S]-[ferredoxin] + 3 O2 + 5 H(+) = (25S)-3-oxocholest-4-en-26-oate + 6 oxidized [2Fe-2S]-[ferredoxin] + 4 H2O [RHEA:51564] PMID:23489718
  Cofactors: heme
  Evidence for the pathway: curator inference (PMID:23489718)
Member: Steroid C26-monooxygenase, gene cyp142 (MSMEG_5918), UniProt A0R4Q6, EC 1.14.15.28
  cholest-4-en-3-one + 6 reduced [2Fe-2S]-[ferredoxin] + 3 O2 + 5 H(+) = (25R)-3-oxocholest-4-en-26-oate + 6 oxidized [2Fe-2S]-[ferredoxin] + 4 H2O [RHEA:49996] PMID:23489718, PMID:25210044
  Cofactors: heme
  Evidence for the pathway: curator inference (PMID:23489718)
Member: Enoyl-CoA hydratase EchA19, gene echA19 (MSMEG_5915), UniProt A0R4Q3, EC 4.2.1.-
  (22E)-3-oxochola-4,22-dien-24-oyl-CoA + H2O = (22R)-hydroxy-3-oxo-chol-4-ene-24-oyl-CoA [RHEA:72575]
  Evidence for the pathway: curator inference (PMID:27164074)
Member: Acyl-CoA dehydrogenase IpdE1, gene ipdE1 (MSMEG_6012), UniProt A0R4Z9, EC 1.3.99.-
  3-[(3aS,4S,5R,7aS)-5-hydroxy-7a-methyl-1-oxo-octahydro-1H-inden-4-yl]propanoyl-CoA + A => (2E)-3-[(3aS,4S,5R,7aS)-5-hydroxy-7a-methyl-1-oxo-octahydro-1H-inden-4-yl]prop-2-enoyl-CoA + AH2 [RHEA:66348]
  Cofactors: FAD
  Evidence for the pathway: experimental (PMID:32101684)
Member: Acyl-CoA dehydrogenase IpdE2, gene ipdE2 (MSMEG_6016), UniProt A0R502, EC 1.3.99.-
  3-[(3aS,4S,5R,7aS)-5-hydroxy-7a-methyl-1-oxo-octahydro-1H-inden-4-yl]propanoyl-CoA + A => (2E)-3-[(3aS,4S,5R,7aS)-5-hydroxy-7a-methyl-1-oxo-octahydro-1H-inden-4-yl]prop-2-enoyl-CoA + AH2 [RHEA:66348]
  Cofactors: FAD
  Function: Involved in cholesterol degradation. Catalyzes the dehydrogenation of 5OH-HIP-CoA to 5OH-HIPE-CoA.
  Evidence for the pathway: experimental (PMID:32101684)
